dTDP-4-ethylamino-3-O-methyl-2,4-dideoxy-L-threo-pentopyranose:calicheamicin-PsAg 4-ethylamino-3-O-methyl-2,4-dideoxy-L-threo-pentosyltransferase
KEGG reaction R11420

Equation
dTDP-4-ethylamino-3-O-methyl-2,4-dideoxy-L-threo-pentopyranose + Calicheamicin PsAg <=> dTDP + Calicheamicin alpha1(I)

Compounds
dTDP (C00363, C10H16N2O11P2)
Calicheamicin PsAg (C21340, C40H47IN2O15S4)
Calicheamicin alpha1(I) (C21341, C48H62IN3O17S4)
dTDP-4-ethylamino-3-O-methyl-2,4-dideoxy-L-threo-pentopyranose (C21356, C18H31N3O13P2)

Substrate-product pairs
dTDP / dTDP-4-ethylamino-3-O-methyl-2,4-dideoxy-L-threo-pentopyranose (RC00005)
Calicheamicin PsAg / Calicheamicin alpha1(I) (RC00049)

Pathways
Biosynthesis of enediyne antibiotics (map01059)
Metabolic pathways (map01100)
Biosynthesis of secondary metabolites (map01110)

Modules
Calicheamicin biosynthesis, calicheamicinone => calicheamicin (M00833)

Enzymes
(EC 2.4.2.-)

Orthologs
calicheamicin aminopentosyltransferase (calG4, K21262)
